Relations of Homo sapiens XK in Comparative Toxicogenomics Database, through Pathway Commons
Pathway Commons computed the links between genes from records about chemicals. Many just mean that two genes share a chemical or a treatment in the cited papers.

XK has its expression controlled by NOG [PMID 27188386]; PPARA [PMID 19710929].
XK is affected by 17beta-estradiol [PMID 31614463]; 2,3,7,8-tetrachlorodibenzodioxine [PMID 29704546]; CGP 52608 [PMID 28238834]; CH-223191 [PMID 29704546]; N(alpha)-methyl-L-tryptophan [PMID 31054353]; aflatoxin B1 [PMID 27153756, 33354967]; all-trans-retinoic acid [PMID 23724009]; amiodarone [PMID 19774075]; aristolochic acid A [PMID 33212167]; arsenite(3-) [PMID 23974009]; avobenzone [PMID 31016361]; benzo[a]pyrene [PMID 27901495]; cobalt dichloride [PMID 22941251]; cyclosporin A [PMID 27989131]; diazinon [PMID 22964155]; dorsomorphin [PMID 27188386]; entinostat [PMID 26272509, 27188386]; methylmercury chloride [PMID 28001369]; phenylmercury acetate [PMID 26272509, 27188386]; pirinixic acid [PMID 19710929]; silicon dioxide [PMID 25351596]; sodium arsenite [PMID 12016162]; sunitinib [PMID 31533062]; temozolomide [PMID 31758290]; trichostatin A [PMID 24935251].
XK is affected by triclosan [PMID 30510588]; tunicamycin [PMID 29453283]; valproic acid [PMID 24935251, 29154799].
XK is in a complex with RORA.